Reaction: 3-chlorophenol + H2O2 = Acceptor + 2 H2O
Not balanced or not checked.
Compounds:
- 3-chlorophenol (MNXM6789; chebi:38855), C6H5ClO, charge 0, SMILES OC1=CC(Cl)=CC=C1
- H2O2 (MNXM732620; chebi:16240), H2O2, charge 0, SMILES [H]OO[H]
- Acceptor (MNXM8975; keggC:C00028)
- H2O (WATER; mnx:WATER), H2O, charge 0, SMILES [H]O[H]

The same reaction in each source database:
- SABIO-RK: H2O2 + 3-Chlorophenol = 2 H2O + Oxidized donor

Names: lignin peroxidase
EC numbers: 1.11.1.14 (lignin peroxidase)
Source identifiers: SABIO-RK 6979
MetaNetX MNXR133096
